C-19 steroid 1alpha-hydroxylase
KEGG ortholog K27595
Symbol: CYP260A1
EC: 1.14.15.19

Functional classification:
KEGG Orthology (KO) > Brite Hierarchies > Protein families: metabolism > Cytochrome P450
Enzymes > 1. Oxidoreductases > 1.14  Acting on paired donors, with incorporation or reduction of molecular oxygen > 1.14.15  With reduced iron-sulfur protein as one donor, and incorporation of one atom of oxygen into the other donor > 1.14.15.19  C-19 steroid 1alpha-hydroxylase
Cytochrome P450 > Cytochrome P450, bacteria type > CYP260 family

Cross-references:
COG: COG2124

References:
Khatri Y et al. Substrate Hunting for the Myxobacterial CYP260A1 Revealed New 1alpha-Hydroxylated Products from C-19 Steroids. Chembiochem 17:90-101 (2016) doi:10.1002/cbic.201500420
